Glycerol degradation via glycerol kinase pathway in Rhodospirillum centenum (strain ATCC 51521 / SW)

Class: Polyol metabolism

Sub-pathway: sn-glycerol 3-phosphate from glycerol
Step 1 of 1: Glycerol kinase, gene glpK (RC1_0267), UniProt B6IQI0, EC 2.7.1.30
  glycerol + ATP = sn-glycerol 3-phosphate + ADP + H(+) [RHEA:21644]
  Regulation: Inhibited by fructose 1,6-bisphosphate (FBP).
  Function: Key enzyme in the regulation of glycerol uptake and metabolism. Catalyzes the phosphorylation of glycerol to yield sn-glycerol 3-phosphate.
  Evidence for the pathway: by sequence model
